azonazine A biosynthetic gene cluster (FunBGCs FBGC00671)

Organism: Aspergillus insulicola 088708a
Core enzymes: NRPS

Genes, in cluster order
- azoA (WMY26072.1; 1444 aa, -): nonribosomal peptide synthetase AzoA
- azoB (WMY26073.1; 367 aa, +): methyltransferase AzoB
- azoC (WMY26074.1; 512 aa, +): cytochrome P450 monooxygenase AzoC
- azoD (WMY26075.1; 472 aa, +): acetyltransferase AzoD

References: PMID 37589717, doi:10.1002/anie.202311266